TOMM40 (translocase of outer mitochondrial membrane 40 homolog (yeast))
Signalling relations curated in SPIKE. Organism: Homo sapiens.

Interacts with: TOMM7 (Y2H) [PMID 12198123, 17145710]; TOMM22 (Y2H) [PMID 17145710]; HLA-B (Y2H) [PMID 17145710, 17353931]